# ODF1
Organism: Homo sapiens
Identifier: Q14990
Protein name: Outer dense fiber protein 1

Regulation collected from pathway and interaction resources:
1. Signalling regulators without a cited paper, each activates ODF1: CDK5, CDK5R1 [Wang]
2. E2F4 (Transcription factor E2F4) regulates transcription of ODF1 [HTRIdb; PMID 17531812]
3. FOXP3 (Forkhead box protein P3) regulates transcription of ODF1 [HTRIdb; PMID 20554955]
4. Binding partners, no direction known: SPAG5 [HPRD, SPIKE; PMID 11468777, 16713569]; TRIP6 [HPRD, SPIKE; PMID 12533418, 16713569]

Intercellular roles and location: intracellular